Phosphatidylcholines
Mus musculus, Comparative Toxicogenomics Database, MeSH D010713

Phosphatidylcholines results in increased expression of mRNA:
- Ccl2, Il10, Il1b, Il6, Lipe, Plin1, Pparg, Tnf (PMID 23911798)
- Pon2 (PMID 12615656)

Phosphatidylcholines results in decreased expression of mRNA:
- Adipoq, Ces1d, Lep, Pnpla2, Retn (PMID 23911798)

Phosphatidylcholines results in increased activity of protein:
- Pon2 (PMID 12615656)

Interactions in context:
- ABCB11 protein results in increased secretion of Phosphatidylcholines (PMID 14570929)
- ABCB4 protein affects the transport of Phosphatidylcholines (PMID 11745043)
- AHR protein results in increased abundance of Phosphatidylcholines (PMID 29416063)
- PEMT protein promotes the reaction [AHR protein results in increased abundance of Phosphatidylcholines] (PMID 29416063)
- AS3MT gene mutant form affects the metabolism of Phosphatidylcholines (PMID 27591999)
- BMAL1 gene mutant form results in increased abundance of Phosphatidylcholines (PMID 27056296)
- FGF19 protein results in decreased abundance of Phosphatidylcholines (PMID 29416063)
- IGF1 protein results in increased degradation of Phosphatidylcholines (PMID 2120207)
- Phosphatidylcholines results in increased expression of and results in increased secretion of IL1B protein (PMID 30958839)
- [LIPC gene mutant form co-treated with LIPG gene mutant form] results in increased abundance of Phosphatidylcholines (PMID 24777581)
- LIPC gene mutant form results in increased abundance of Phosphatidylcholines (PMID 24777581)
- LIPG gene mutant form results in increased abundance of Phosphatidylcholines (PMID 24777581)
- [LTF protein co-treated with Phosphatidylcholines co-treated with Phytosterols] inhibits the reaction [Lipopolysaccharides results in increased expression of TNF protein] (PMID 16141546)
- NR0B2 protein results in decreased abundance of Phosphatidylcholines (PMID 29416063)
- [NR5A2 gene mutant form results in increased susceptibility to Dietary Fats] which results in increased abundance of Phosphatidylcholines (PMID 29515023)
- Phosphatidylcholines inhibits the reaction [PON3 protein results in increased metabolism of Lovastatin] (PMID 12615656)
- PPARGC1B results in increased abundance of Phosphatidylcholines (PMID 17932310)
- Phosphatidylcholines results in increased expression of and results in increased secretion of TNF protein (PMID 30958839)

Effects on cell and tissue processes:
- [[Pyridostigmine Bromide co-treated with Permethrin] affects cellular lipid metabolic process] which results in decreased abundance of Phosphatidylcholines, in Brain (PMID 27984134)
- [PDE6B protein affects compound eye photoreceptor development] which results in decreased abundance of Phosphatidylcholines, in Retina (PMID 33465374)
- [[Air Pollutants results in increased abundance of Particulate Matter] which affects glycerophospholipid metabolic process] which results in increased abundance of Phosphatidylcholines, in Liver (PMID 36858098)
- [Zearalenone affects glycerophospholipid metabolic process] which results in increased abundance of Phosphatidylcholines, in Liver (PMID 34537261)
- [2,3,7,8-tetrachlorodibenzofuran affects lipid metabolic process] which results in increased abundance of Phosphatidylcholines, in Liver (PMID 39140734)
- [[Dietary Fats co-treated with bisphenol AF] affects lipid metabolic process] which results in decreased abundance of Phosphatidylcholines analog, in Liver (PMID 36632902)
- [[Dietary Fats co-treated with bisphenol F] affects lipid metabolic process] which results in decreased abundance of Phosphatidylcholines, in Liver (PMID 36632902)
- [[Dietary Fats co-treated with bisphenol F] affects lipid metabolic process] which results in decreased abundance of Phosphatidylcholines analog, in Liver (PMID 36632902)
- [Glyphosate affects lipid metabolic process] which results in increased abundance of Phosphatidylcholines, in Testis (PMID 37087751)
- [hexabromocyclododecane affects lipid metabolic process] which affects the abundance of Phosphatidylcholines, in Brain (PMID 39037918)
- [GW 4064 results in increased one-carbon metabolic process] which results in decreased abundance of Phosphatidylcholines, in Liver (PMID 29416063)
- NR0B2 protein promotes the reaction [[GW 4064 results in increased one-carbon metabolic process] which results in decreased abundance of Phosphatidylcholines], in Liver (PMID 29416063)
- [3-(2-hydroxy-4-(1,1-dimethylheptyl)phenyl)-4-(3-hydroxypropyl)cyclohexanol affects phosphatidylcholine metabolic process] which results in increased oxidation of Phosphatidylcholines, in Lung (PMID 32832534)
- [bisphenol A affects phosphatidylcholine metabolic process] which results in increased abundance of Phosphatidylcholines, in Serum (PMID 38882385)
- [bisphenol A affects phosphatidylcholine metabolic process] which results in increased abundance of Phosphatidylcholines, in Testis (PMID 38882385)
- [bisphenol A affects phosphatidylcholine metabolic process] which results in increased abundance of Phosphatidylcholines analog, in Testis (PMID 38882385)
- [Folic Acid deficiency affects phosphatidylcholine metabolic process] which results in decreased abundance of Phosphatidylcholines, in Liver (PMID 30153273)
- [[perfluorohexanesulfonic acid co-treated with Dietary Fats co-treated with Dietary Carbohydrates] affects phosphatidylcholine metabolic process] which affects the abundance of Phosphatidylcholines, in Serum (PMID 32991729)
- [[perfluorooctane sulfonic acid co-treated with Dietary Fats co-treated with Dietary Carbohydrates] affects phosphatidylcholine metabolic process] which affects the abundance of Phosphatidylcholines, in Serum (PMID 32991729)
- [sodium iodate affects phosphatidylcholine metabolic process] which affects the abundance of Phosphatidylcholines, in Retina (PMID 33465374)
- [Dioctyl Sulfosuccinic Acid affects phospholipid metabolic process] which results in increased secretion of Phosphatidylcholines, in Plasma (PMID 30728429)
- [Ozone affects phospholipid metabolic process] which results in increased abundance of Phosphatidylcholines, in Lung (PMID 37202362)
- Rosiglitazone inhibits the reaction [[Ozone affects phospholipid metabolic process] which results in increased abundance of Phosphatidylcholines], in Lung (PMID 37202362)
- IL1B promotes the reaction [Phosphatidylcholines results in increased positive regulation of apoptotic process], in Adipocytes, 3T3-L1 Cells (PMID 30958839)
- Phosphatidylcholines results in increased positive regulation of apoptotic process, in Adipocytes, 3T3-L1 Cells (PMID 30958839)
- TNF promotes the reaction [Phosphatidylcholines results in increased positive regulation of apoptotic process], in Adipocytes, 3T3-L1 Cells (PMID 30958839)
- IL1B promotes the reaction [Phosphatidylcholines results in increased positive regulation of lipid catabolic process], in Adipocytes, 3T3-L1 Cells (PMID 30958839)
- Phosphatidylcholines affects positive regulation of lipid catabolic process, in Adipose Tissue (PMID 23911798)
- Phosphatidylcholines results in increased positive regulation of lipid catabolic process, in Adipocytes, 3T3-L1 Cells (PMID 30958839)
- TNF promotes the reaction [Phosphatidylcholines results in increased positive regulation of lipid catabolic process], in Adipocytes, 3T3-L1 Cells (PMID 30958839)
- Phosphatidylcholines affects positive regulation of neutrophil chemotaxis, in Adipose Tissue (PMID 23911798)
- [Diethylhexyl Phthalate affects regulation of phosphatidylcholine metabolic process] which results in decreased abundance of Phosphatidylcholines, in Plasma (PMID 31577137)
